Triclosan
Mus musculus, Comparative Toxicogenomics Database, MeSH D014260

Triclosan results in increased expression of mRNA:
- Ccl19, Ccl2, Cxcl1, Cxcl2, Il1b, Nlrp3, S100a8 (PMID 32321163)
- Abcd3, Cat, Ccnd1, Myc, Pcna (PMID 30238133)
- Ddit3, Hspa5, Xbp1 (PMID 36277366)
- Flg, Il4, Krt14 (PMID 34515797)
- Acox1, Ppara (PMID 25193434)
- Ahr, Cyp1a1 (PMID 39653182)
- Casp3 (PMID 34160118)
- Mir134 (PMID 24879426)

Triclosan results in increased expression of protein:
- Abcd3, Acox1, Cat, Ccnd1, Myc, Pcna (PMID 30238133)
- Bax, Casp3, Hmox1 (PMID 34160118)
- Il1b, Tnf, Tslp (PMID 26048654)
- Ahr, Pik3c3 (PMID 39653182)
- Flg, Krt14 (PMID 34515797)
- Nos2, Pparg (PMID 33722737)

Triclosan results in decreased expression of protein:
- Il1a, Il25, Il33 (PMID 26048654)
- Nanog, Pou5f1, Sox2 (PMID 24879426)
- Flg2, Krt10 (PMID 34515797)
- Nos1, Rela (PMID 33722737)
- Notch1, Rbpj (PMID 36243240)
- Pparg, Slc2a4 (PMID 28973666)
- Bcl2 (PMID 34160118)

Triclosan results in decreased expression of mRNA:
- Cebpa, Fasn, Pparg (PMID 15707987)
- Flg2, Krt10 (PMID 34515797)
- Nanog, Pou5f1 (PMID 24879426)
- Notch1, Rbpj (PMID 36243240)
- Cyp1b1 (PMID 39653182)

Triclosan results in increased activity of protein:
- Casp1 (PMID 32321163)
- Casp9 (PMID 39002938)

Triclosan affects the expression of protein:
- Cyp1b1, Mtor (PMID 39653182)

Triclosan results in increased phosphorylation of protein:
- Mapk8, Mapk9 (PMID 34160118)

Triclosan results in decreased phosphorylation of protein:
- Akt1 (PMID 28973666)

Triclosan affects the activity of protein:
- Casp3 (PMID 39653182)

Triclosan results in decreased activity of protein:
- Fasn (PMID 15707987)

Triclosan results in decreased expression of protein modified form:
- Gja1 (PMID 35413382)

Triclosan results in increased secretion of protein:
- Il1b (PMID 32321163)

Triclosan results in increased expression of protein modified form:
- Pik3r1 (PMID 34160118)

Interactions in context:
- alpha-naphthoflavone inhibits the reaction [Triclosan results in increased expression of AHR protein] (PMID 39653182)
- beta-Naphthoflavone inhibits the reaction [Triclosan results in increased expression of AHR protein] (PMID 39653182)
- Triclosan inhibits the reaction [beta-Naphthoflavone results in increased expression of AHR mRNA] (PMID 39653182)
- Triclosan inhibits the reaction [beta-Naphthoflavone results in increased expression of AHR protein] (PMID 39653182)
- [Rosiglitazone results in increased activity of PPARG protein] inhibits the reaction [Triclosan results in decreased phosphorylation of AKT1 protein] (PMID 28973666)
- Triclosan inhibits the reaction [beta-Naphthoflavone results in increased expression of CYP1A1 mRNA] (PMID 39653182)
- alpha-naphthoflavone affects the reaction [Triclosan affects the expression of CYP1B1 protein] (PMID 39653182)
- Triclosan results in decreased expression of and affects the localization of GJA1 protein (PMID 35413382)
- 2-(4-morpholinyl)-8-phenyl-4H-1-benzopyran-4-one inhibits the reaction [Triclosan results in increased expression of HMOX1 protein] (PMID 34160118)
- pyrazolanthrone inhibits the reaction [Triclosan results in increased expression of HMOX1 protein] (PMID 34160118)
- 2-(4-morpholinyl)-8-phenyl-4H-1-benzopyran-4-one inhibits the reaction [Triclosan results in increased phosphorylation of MAPK8 protein] (PMID 34160118)
- pyrazolanthrone inhibits the reaction [Triclosan results in increased phosphorylation of MAPK8 protein] (PMID 34160118)
- 2-(4-morpholinyl)-8-phenyl-4H-1-benzopyran-4-one inhibits the reaction [Triclosan results in increased phosphorylation of MAPK9 protein] (PMID 34160118)
- pyrazolanthrone inhibits the reaction [Triclosan results in increased phosphorylation of MAPK9 protein] (PMID 34160118)
- Triclosan inhibits the reaction [beta-Naphthoflavone results in increased expression of MKI67 mRNA] (PMID 39653182)
- Triclosan promotes the reaction [alpha-naphthoflavone results in increased expression of MKI67 mRNA] (PMID 39653182)
- beta-Naphthoflavone inhibits the reaction [Triclosan affects the expression of MTOR protein] (PMID 39653182)
- 2-(4-morpholinyl)-8-phenyl-4H-1-benzopyran-4-one inhibits the reaction [Triclosan results in increased expression of NFE2L2 protein] (PMID 34160118)
- pyrazolanthrone inhibits the reaction [Triclosan results in increased expression of NFE2L2 protein] (PMID 34160118)
- Triclosan results in increased expression of and affects the localization of NFE2L2 protein (PMID 34160118)
- [Triclosan co-treated with beta-Naphthoflavone] results in decreased expression of NOS3 protein (PMID 33722737)
- Triclosan binds to and results in increased activity of NR1I2 protein (PMID 33049310)
- Triclosan binds to and results in decreased activity of NR1I3 protein (PMID 23899473)
- [beta-Naphthoflavone co-treated with Triclosan] results in increased expression of PCNA protein (PMID 39653182)
- alpha-naphthoflavone affects the reaction [Triclosan results in increased expression of PIK3C3 protein] (PMID 39653182)
- beta-Naphthoflavone affects the reaction [Triclosan results in increased expression of PIK3C3 protein] (PMID 39653182)
- alpha-naphthoflavone inhibits the reaction [Triclosan results in decreased expression of PPARG protein] (PMID 39653182)
- [beta-Naphthoflavone co-treated with Triclosan] results in increased expression of PPARG protein (PMID 39653182)
- beta-Naphthoflavone inhibits the reaction [Triclosan results in decreased expression of PPARG protein] (PMID 39653182)
- beta-Naphthoflavone inhibits the reaction [Triclosan results in increased expression of PPARG protein] (PMID 33722737)
- Thyroxine inhibits the reaction [Triclosan results in decreased expression of PPARG protein] (PMID 28973666)
- Triclosan binds to and results in increased activity of PPARG protein (PMID 33049310)
- beta-Naphthoflavone inhibits the reaction [Triclosan results in decreased expression of RELA protein] (PMID 33722737)
- Thyroxine inhibits the reaction [Triclosan results in decreased expression of SLC2A4 protein] (PMID 28973666)

Effects on cell and tissue processes:
- 2-(4-morpholinyl)-8-phenyl-4H-1-benzopyran-4-one inhibits the reaction [Triclosan results in increased activation of protein kinase B activity], in Hippocampus, Neurons, Cell Line, Transformed (PMID 34160118)
- Triclosan results in increased activation of protein kinase B activity, in Hippocampus, Neurons, Cell Line, Transformed (PMID 34160118)
- Triclosan inhibits the reaction [TGFB1 protein results in increased apoptotic process], in Hepatocytes, Cell Line, Tumor (PMID 25193434)
- Triclosan affects ATP metabolic process, in Spermatocytes, Cell Line, Transformed (PMID 39002938)
- [Triclosan affects ATP metabolic process] which results in decreased abundance of Adenosine Triphosphate, in Spermatocytes, Cell Line, Transformed (PMID 39002938)
- Triclosan results in decreased blastocyst formation, in Blastocyst (PMID 36243240)
- Triclosan results in decreased cell growth, in Embryoid Bodies (PMID 36277366)
- Triclosan results in decreased cell population proliferation, in Hepatocytes, Cell Line, Tumor (PMID 25193434)
- Triclosan affects cellular calcium ion homeostasis, in Sertoli Cells, Cell Line, Transformed (PMID 39002938)
- [Triclosan affects cellular calcium ion homeostasis] which results in decreased abundance of Calcium, in Sertoli Cells, Cell Line, Transformed (PMID 39002938)
- [Triclosan affects cellular calcium ion homeostasis] which results in increased abundance of Calcium, in Sertoli Cells, Cell Line, Transformed (PMID 39002938)
- Triclosan affects cellular metabolic process, in Pancreas, Cell Line, Tumor (PMID 36613676)
- Triclosan results in decreased cellular metabolic process, in Embryonic Stem Cells, Cell Line (PMID 36277366)
- Triclosan results in decreased cellular metabolic process, in 3T3 Cells (PMID 36277366)
- Triclosan results in decreased cellular metabolic process, in Embryoid Bodies (PMID 36277366)
- Triclosan results in decreased cellular metabolic process, in Spermatocytes, Cell Line, Transformed (PMID 39002938)
- Triclosan results in decreased cellular metabolic process, in Sertoli Cells, Cell Line, Transformed (PMID 39002938)
- Triclosan results in increased DNA biosynthetic process, in Hepatocytes, Cell Line, Tumor (PMID 25193434)
- Triclosan results in increased DNA biosynthetic process, in Hepatocytes (PMID 30238133)
- Triclosan affects establishment of skin barrier, in Skin (PMID 34515797)
- 4-(4-fluorophenyl)-2-(4-hydroxyphenyl)-5-(4-pyridyl)imidazole inhibits the reaction [Triclosan results in decreased gap junction-mediated intercellular transport], in Sertoli Cells, Cell Line (PMID 35413382)
- Triclosan results in decreased gap junction-mediated intercellular transport, in Sertoli Cells, Cell Line (PMID 35413382)
- Triclosan affects glucagon secretion, in Pancreas, Cell Line, Tumor (PMID 36613676)
- [Triclosan affects glucagon secretion] which results in decreased secretion of Glucagon, in Pancreas, Cell Line, Tumor (PMID 36613676)
- Triclosan affects glucose homeostasis, in Plasma (PMID 28973666)
- Triclosan affects host-mediated regulation of intestinal microbiota composition, in Lower Gastrointestinal Tract, Feces (PMID 34515797)
- Triclosan results in increased lipid oxidation, in Hippocampus, Neurons, Cell Line, Transformed (PMID 34160118)
- [Triclosan results in increased lipid oxidation] which results in increased abundance of Malondialdehyde, in Hippocampus, Neurons, Cell Line, Transformed (PMID 34160118)
- Triclosan results in decreased mitochondrion morphogenesis, in Skin, Lymph Nodes, Mitochondria (PMID 32321163)
- Triclosan results in increased negative regulation of cell population proliferation, in Hippocampus, Neurons, Cell Line, Transformed (PMID 34160118)
- Triclosan results in increased negative regulation of cellular metabolic process, in Sertoli Cells, Cell Line (PMID 35413382)
- Triclosan results in increased negative regulation of embryonic development, in Blastocyst (PMID 36243240)
- Triclosan results in increased negative regulation of ERK1 and ERK2 cascade, in Sertoli Cells, Cell Line (PMID 35413382)
- Triclosan results in increased negative regulation of glutathione peroxidase activity, in Hippocampus, Neurons, Cell Line, Transformed (PMID 34160118)
- Triclosan results in increased negative regulation of p38MAPK cascade, in Sertoli Cells, Cell Line (PMID 35413382)
- Triclosan results in increased positive regulation of cytokine production involved in inflammatory response, in Skin (PMID 32321163)
- [Triclosan results in increased positive regulation of interleukin-1 beta production] which results in increased secretion of IL1B protein, in Skin (PMID 32321163)
- [Triclosan results in increased positive regulation of interleukin-1 beta production] which results in increased secretion of IL1B protein, in Lymph Nodes (PMID 32321163)
- Triclosan results in increased positive regulation of reactive oxygen species biosynthetic process, in Hippocampus, Neurons, Cell Line, Transformed (PMID 34160118)
- Triclosan results in increased positive regulation of reactive oxygen species biosynthetic process, in 3T3-L1 Cells (PMID 39653182)
- Triclosan results in increased positive regulation of superoxide dismutase activity, in Hippocampus, Neurons, Cell Line, Transformed (PMID 34160118)
- Triclosan affects reactive oxygen species metabolic process, in Sertoli Cells, Cell Line, Transformed (PMID 39002938)
- [Triclosan affects reactive oxygen species metabolic process] which results in increased abundance of Reactive Oxygen Species, in Sertoli Cells, Cell Line, Transformed (PMID 39002938)
- Triclosan affects regulation of reactive oxygen species biosynthetic process, in Skin, Lymph Nodes, Mitochondria (PMID 32321163)
- Triclosan inhibits the reaction [CGB3 protein affects regulation of testosterone biosynthetic process], in Leydig Cells, Cell Line (PMID 22461451)
- Triclosan affects regulation of T-helper 2 cell activation, in T-Lymphocytes (PMID 26048654)
